# SMAD6-HOXC8 complex

Organism: Homo sapiens

## Subunits
Homeobox protein Hox-C8 (HOXC8, UniProt P31273). Sequence-specific transcription factor which is part of a developmental regulatory system that provides cells with specific positional identities on the anterior-posterior axis.
Mothers against decapentaplegic homolog 6 (SMAD6, UniProt O43541). Acts as a mediator of TGF-beta and BMP antiflammatory activity. Suppresses IL1R-TLR signaling through its direct interaction with PEL1, preventing NF-kappa-B activation, nuclear transport and NF-kappa-B-mediated expression of proinflammatory genes. May block the BMP-SMAD1 signaling pathway by competing with SMAD4 for receptor-activated SMAD1-binding. Binds to regulatory elements in target promoter regions.